Pathway figure: Mismatch repair and clinical response to immune checkpoint inhibitors in endometrial cancer
Paper: Mismatch repair and clinical response to immune checkpoint inhibitors in endometrial cancer. Yoland Antill, et al. Cancer. 2022 Mar 15;128(6):1157-1161. PMC9300166, F1
Possible Homo sapiens genes, matched automatically to the figure's text: MSH2, MSH6, PMS2, POLE, POLD1, MLH1

Caption: Proposed pathway for the investigation of endometrial adenocarcinoma/carcinosarcoma with MMR IHC, tumor and matched germline sequencing, and MLH1 promoter methylation. MMR IHC is performed and results in either deficient (dMMR) or proficient (pMMR) categorization. For dMMR cases showing a loss of MLH1/PMS2 protein expression, MLH1 promoter methylation testing should then be performed, and an assessment of TMB may be considered by DNA sequencing (eg, by WES). Germline MMR (gMMR) testing is performed for dMMR cases (and if MLH1 methylation is negative), and if it is positive for a pathogenic variant, EC would be categorized as dMMR gMMR mutated (Lynch syndrome). If gMMR testing is negative, then DNA sequencing of the tumor may be performed as part of a panel or WES to categorize EC as dMMR somatic MMR (sMMR) mutated. EC on a pink background is favored to receive single‐agent ICI therapy. EC on the blue background is favored to be considered for combination ICI therapy. In the pink background, a transition from dark pink to pale pink indicates an immunologically hot tumor to a less warm tumor; the blue background indicates an immunologically cold tumor. The MMR genes are MSH2, MSH6, PMS2, and MLH1. dMMR indicates mismatch repair deficiency; EC, endometrial cancer; gMMR, germline mismatch repair mutation; ICI, immune checkpoint inhibitor; IHC, immunohistochemistry; meMLH1, tumor hypermethylation of the MLH1 gene promoter; MMR, mismatch repair; pMMR, mismatch repair proficiency; POLE, polymerase ε; POLE/POLD1, somatic mutation in the exonuclease domain of either the POLE or POLD1 gene; sMMR, somatic mismatch repair mutation; TMB, Tumor Mutational Burden; WES, whole exome sequencing; wt, wild type.
